From APC to the genetics of hereditary and familial colon cancer syndromes
From APC to the genetics of hereditary and familial colon cancer syndromes. Alisa P Olkinuora, et al. Hum Mol Genet. 2021 Oct 15;30(R2):R206-R224. PMC8490010, F3

Key biological pathways associated with hereditary CRC syndromes. Genes with known germline mutations are shown in purple font. (A) Fidelity of DNA replication depends primarily on DNA polymerases ε and δ for correct base pairing and proofreading exonuclease activity. Any persisting base–base mispairs or insertion–deletion loops both on the leading and lagging strands are subsequently targeted by MMR proteins. MSH2:MSH3/6 dimers recognize the error. Interaction with MLH1:PMS2 triggers downstream repair events initiated by removal of the erroneous DNA by exonuclease 1 (Exo1). (B) Oxidation, alkylation, and deamination of DNA bases are repaired by base excision repair (BER) pathway. Eleven DNA glycosylases recognize and remove the damaged/mispaired bases; these are divided into monofunctional (e.g. MUTYH) and bifunctional (e.g. NTHL1, OGG1) glycosylases based on the presence of additional endonuclease activity. Their function is exemplified by repair of oxidative 8-oxoguanine (oxoG) and 5-hydroxycytosine (5-OHC) lesions. (C) Wnt signaling regulates cell development and stemness and is commonly hyperactivated in cancer. In the absence of secreted Wnt ligands, a cytoplasmic destruction complex directs β-catenin for proteasomal degradation and RNF43/ZNRF3 ubiquitin ligases downregulate Frizzled receptors. Upon receptor binding of Wnts, β-catenin is released and translocates to the nucleus, where it binds TCF/LEF transcription factors and displaces the Groucho repressor to activate target gene transcription. Binding of R-spondins (Rspo) to LGR5 inhibits RNF43/ZNRF3, enhancing Wnt signaling. (D) TGF-β signaling restricts proliferation of colonic epithelial cells. Bone morphogenetic proteins (BMPs) are TGF-β superfamily ligands that trigger receptor dimerization and activation via trans-phosphorylation, resulting in SMAD-dependent target gene transcription. Also, non-SMAD signaling pathways, including the PI3K–AKT–mTOR pathway, can be activated. Growth factor signaling via receptor tyrosine kinases (RTK) activates PI3K to generate phosphoinositide-3,4,5-triphosphate (PIP3), resulting in AKT-mediated derepression of mTOR complex 1 (mTORC1). mTOR integrates nutrient and growth factor signals, promoting cell growth upon activation. PTEN lipid phosphatase antagonizes this pathway by converting PIP3 back to PIP2. Conversely, low glucose conditions trigger the STK11-dependent activation of AMPK, suppressing mTORC1. See references () for further details.

Candidate Homo sapiens genes, from OCR of the figure and alias matching: MSH2, MLH1, APC, BMPR1A, BMPR1B, ACVR1, RNF43, ZNRF3, PCNA, PMS2, MLH3, ACVR2A, ACVR2B, NTHL1, LGR5, OGG1, STK11, MUTYH, CTNNB1
Candidate Mus musculus genes, from OCR of the figure and alias matching: Msh2, Mlh1, Apc, Bmpr1a, Bmpr1b, Acvr1, Rnf43, Znrf3, Pcna, Pms2, Mlh3, Smad4, Acvr2a, Acvr2b, Nthl1, Lgr5, Ogg1, Stk11, Mutyh, Ctnnb1
